A biochemical reaction

[Equation]
GDP-beta-L-colitose + NADP+ <=> GDP-4-dehydro-3,6-dideoxy-alpha-D-mannose + NADPH + H+

[Compounds]
- NADPH (C00005, C21H30N7O17P3)
- NADP+ (C00006, C21H29N7O17P3)
- H+ (C00080, H)
- GDP-4-dehydro-3,6-dideoxy-alpha-D-mannose (C20612, C16H23N5O14P2)
- GDP-beta-L-colitose (C20613, C16H25N5O14P2)

[Substrate-product pairs]
- NADPH / NADP+ (RC00001)
- GDP-4-dehydro-3,6-dideoxy-alpha-D-mannose / GDP-beta-L-colitose (RC00154)

[Pathways]
- Biosynthesis of various nucleotide sugars (map00541)
- Metabolic pathways (map01100)
- Biosynthesis of nucleotide sugars (map01250)

The reaction described above: GDP-beta-L-colitose:NADP+ 4-oxidoreductase (5-epimerizing)
KEGG reaction R10421

[Enzymes]
- GDP-L-colitose synthase (EC 1.1.1.356)

[Orthologs]
- GDP-L-colitose synthase (colC, K21130)

[Cross-references]
- RHEA: 36566
